Pathway figure: IGF1R Signaling in Ewing Sarcoma Is Shaped by Clathrin-/Caveolin-Dependent Endocytosis
Paper: IGF1R Signaling in Ewing Sarcoma Is Shaped by Clathrin-/Caveolin-Dependent Endocytosis. Ana Sofia Martins, et al. PLoS One. 2011;6(5):e19846. PMC3096649, Figure 7
Candidate Homo sapiens genes, from OCR of the figure and alias matching: IGF1, IRS1, SHE, CAV1, IGF1R, GRB2

Caption: Globally, after ligand binding IGF1R can signal directly from the membrane (IGF1R signaling internalization-independent), with a major degree of IRS1/PI3K/AKT signaling activation and a smaller enhancement of the Ras/Raf/MEK/ERK signaling pathway, or, when internalized either by clathrin and/or caveolin-dependent mechanisms, it can signal from vesicles. In the case of clathrin-dependent endocytosis, IGF1R is recruited to CCPs through interaction of its cytoplasmic tails with the protein adaptor AP2, which in turn recruits clathrin to the plasma membrane and promotes its assembly into a lattice network. Through protein-protein interaction, clathrin and AP2 also bind several proteins of the endocytic machinery, such as dynamin, which regulates the fission of the CCPs with the consequent formation of CCVs, and GRB2, which recruits and binds the SOS protein and the IGF1R-phosphorylated protein Shc, activating the RAS/RAF/MEK/ERK and p38MAPK signaling pathways. To a lesser extent, it also activates the IRS1/PI3K/AKT signaling pathway. In the case of caveolin-dependent endocytosis, IGF1R is recruited to caveolae, promoting caveolin phosphorylation and the subsequent recruitment of dynamin, which promotes caveolar budding and the formation of cavicles. Cav-1 phosphorylation phosphorylates IRS-1, enhancing the activation of thePI3K/AKT signaling pathway. The thickness of the arrows indicates the prevalence of signaling pathway activation. CPMZ treatment inhibits the formation of CCP by inhibiting clathrin-heavy-chain conformations and MCB inhibits the formation of cavicles by depleting cholesterol, disrupting the caveolae.
